Comings and goings of MHC class I molecules herald a new dawn in cross-presentation
The comings and goings of MHC class I molecules herald a new dawn in cross-presentation. J. Magarian Blander. Immunol Rev. ;272(1):65-79. PMC4942502, Figure 3

Upon phagocytosis of bacteria, two vesicular pathways are mobilized to greet the bacterium-containing phagosome. The pathway from the ERGIC is dependent on the ER SNARE Sec22b, and serves to deliver the peptide loading machinery including TAP, Tapasin, and Calreticulin. This pathway is mobilized independently of TLR signals, and the precise nature of the signals initiating its mobilization has not been defined. The pathway from the ERC is controlled by MyD88-IKK2 dependent TLR signaling which phosphorylates SNAP23 on phagosomes. Phospho-SNAP23 (pSNAP-23) flags microbial antigen containing phagosomes for receiving MHC-I molecules from the ERC in a TLR-dependent manner driven by a pSNAP-23 stabilized ERC-phagosome SNARE complex. Therefore, while delivery of the peptide loading complex occurs independently of TLR signals, delivery of MHC-I molecules is regulated by TLR signals. In the meantime, bacterial protein antigens derived from bacterial degradation are subjected to proteolysis through the vacuolar pathway which relies on the proteolytic activity of vacuolar proteases, or the cytosolic pathway which relies on cytosolic translocation of antigen, degradation by the proteasome, and transport back into phagosomes. The combined activity of these two pathways likely contributes to the diversity of peptides that can be generated from exogenous cargo and which in turn can be cross-presented by MHC-I molecules. Together with the vacuolar and cytosolic pathways of antigen processing, the ERC and ERGIC pathways of vesicular traffic equip phagosomes for cross-presentation of microbial antigen.
